Type: protein
Organism: Homo sapiens

Curated causal relations that act on it:
14-3-3 (protein family: YWHAQ, YWHAB, SFN, YWHAG, YWHAE, YWHAZ, YWHAH) down-regulates the activity of [this protein] by binding.
  Evidence (PMID 20051463; Cricetulus griseus, CHO cell): 14-3-3 binding to [this protein] resulted in a significant decrease in the binding of several key mRNA regulatory factors such as PABP and Y-box-binding protein 1 to [this protein].

AKT (protein family: AKT1, AKT2, AKT3) down-regulates the activity of [this protein] by phosphorylation at Ser161 (SFRRRHNsWSSSSRH).
  Evidence (PMID 20051463; Cricetulus griseus, CHO cell): Together these data show that recombinant [this protein] co-immunoprecipitates with endogenous 14-3-3 isoforms in response to insulin in vivo and is phosphorylated at the putative 14-3-3 binding and AKT phosphorylation site Ser-161. Collectively, these data suggest that Ser-161 in [this protein] is phosphorylated in response to insulin principally by AKT and that this subsequently triggers 14-3-3 binding. Constitutive 14-3-3 binding to [this protein] alters p-body morphology and function

Regulated entity: EDC3
Identifier: Q96F86
Protein name: Enhancer of mRNA-decapping protein 3